Class: enzyme

Members:
1. aurora kinase A: AURKA (aurora kinase A)
2. aurora kinase B: AURKB (aurora kinase B)
3. aurora kinase C: AURKC (aurora kinase C)

Target family: Aurora kinase (Aur) family